Curated chemical-gene interactions, Comparative Toxicogenomics Database
Organism: Rattus norvegicus

Interactions in context:
- the compound inhibits the reaction [[pozanicline binds to and results in increased activity of [CHRNA4 protein binds to CHRNB2 protein]] which results in increased secretion of Acetylcholine] (PMID 18385335)
- the compound inhibits the reaction [alpha-Amino-3-hydroxy-5-methyl-4-isoxazolepropionic Acid results in increased phosphorylation of CREB1 protein] (PMID 14622123)
- the compound inhibits the reaction [diphenylditelluride results in decreased phosphorylation of GFAP protein] (PMID 21863293)
- the compound inhibits the reaction [diphenylditelluride results in decreased phosphorylation of NEFL protein] (PMID 21863293)
- the compound inhibits the reaction [diphenylditelluride results in decreased phosphorylation of NEFM protein] (PMID 21863293)
- the compound inhibits the reaction [Amphetamine results in increased expression of PENK mRNA] (PMID 12850537)
- the compound inhibits the reaction [diphenylditelluride results in decreased phosphorylation of VIM protein] (PMID 21863293)

Effects on cell and tissue processes:
- the compound inhibits the reaction [diazoxon results in increased action potential propagation], in Brain (PMID 26721196)

Compound: FG 9041 (MeSH C056723)
